MNXR183615: phosphatidyl-myo-inositol alpha-mannosyltransferase

Reaction: GDP (MNXM1103285) + H(+) (MNXM1) + a 1,2-diacyl-sn-glycero-3-phospho-[alpha-D-mannopyranosyl-(1<->6)-D-myo-inositol] (MNXM728277) = GDP-alpha-D-mannose (MNXM1104188) + L-1-phosphatidyl-inositols (MNXM1105988)
Mass and charge balanced.
Compounds:
- GDP (MNXM1103285; chebi:58189), C10H12N5O11P2, charge -3, SMILES NC1=NC2=C(N=CN2[C@@H]2O[C@H](COP(=O)([O-])OP(=O)([O-])[O-])[C@@H](O)[C@H]2O)C(=O)N1
- H(+) (MNXM1; mnx:PROTON), H, charge 1, SMILES [H+]
- a 1,2-diacyl-sn-glycero-3-phospho-[alpha-D-mannopyranosyl-(1<->6)-D-myo-inositol] (MNXM728277; chebi:87673), C17H26O18P*2, charge -1, SMILES [*]C(=O)OC[C@H](COP(=O)([O-])O[C@H]1[C@H](O)[C@@H](O)[C@H](O)[C@@H](O)[C@H]1O[C@H]1O[C@H](CO)[C@@H](O)[C@H](O)[C@@H]1O)OC([*])=O
- GDP-alpha-D-mannose (MNXM1104188; chebi:57527), C16H23N5O16P2, charge -2, SMILES NC1=NC2=C(N=CN2[C@@H]2O[C@H](COP(=O)([O-])OP(=O)([O-])O[C@H]3O[C@H](CO)[C@@H](O)[C@H](O)[C@@H]3O)[C@@H](O)[C@H]2O)C(=O)N1
- L-1-phosphatidyl-inositols (MNXM1105988; seedM:cpd27343), C11H16O13P*2, charge -1, SMILES [*]C(=O)OC[C@H](COP(=O)([O-])O[C@@H]1[C@H](O)[C@H](O)[C@@H](O)[C@H](O)[C@H]1O)OC([*])=O
EC numbers: 2.4.1.345 (phosphatidyl-myo-inositol alpha-mannosyltransferase)

The same reaction in each source database:
- ModelSEED rxn40686: GDP-mannose + L-1-phosphatidyl-inositols = GDP + 1-phosphatidyl-myo-inositol 2-mannose
